UDP-D-XYLOSE_BIOSYNTHESIS
Arabidopsis thaliana, PlantGSEA

UDP-D-xylose biosynthesis

Collection: other

Genes (20):
ADH1 AT1G22430 AT1G22440 AT1G32780 AT1G64710 AT4G22110 AT5G24760 AT5G42250 AUD1 AXS1 AXS2 UDG4 UGD1 UGD2 UGD3 UXS1 UXS3 UXS4 UXS5 UXS6
